1-(5Z,8Z,11Z,14Z-eicosatetraenoyl)-sn-glycero-3-phosphate + H2O = 1-(5Z,8Z,11Z,14Z-eicosatetraenoyl)-sn-glycerol + phosphate
Rhea reaction RHEA:53600

Left side:
- 1-(5Z,8Z,11Z,14Z-eicosatetraenoyl)-sn-glycero-3-phosphate [1-arachidonoyl-sn-glycerol 3-phosphate(2−)]: CHEBI:74938; formula C23H37O7P, charge -2; SMILES CCCCC/C=C\C/C=C\C/C=C\C/C=C\CCCC(=O)OC[C@@H](O)COP(=O)([O-])[O-]
- H2O [water]: CHEBI:15377; formula H2O, charge 0; SMILES O
Right side:
- 1-(5Z,8Z,11Z,14Z-eicosatetraenoyl)-sn-glycerol [1-arachidonoyl-sn-glycerol]: CHEBI:34071; formula C23H38O4, charge 0; SMILES CCCCC/C=C\C/C=C\C/C=C\C/C=C\CCCC(=O)OC[C@@H](O)CO
- phosphate [hydrogenphosphate]: CHEBI:43474; formula HO4P, charge -2; SMILES O=P([O-])([O-])O
Reaction SMILES (left to right): CCCCC/C=C\C/C=C\C/C=C\C/C=C\CCCC(=O)OC[C@@H](O)COP(=O)([O-])[O-].[H]O[H]>>CCCCC/C=C\C/C=C\C/C=C\C/C=C\CCCC(=O)OC[C@@H](O)CO.O=P([O-])([O-])O
Status: approved, chemically balanced.
Gene Ontology function: GO:0052642 lysophosphatidic acid phosphatase activity
Specific form of: a 1-acyl-sn-glycero-3-phosphate + H2O = a 1-acyl-sn-glycerol + phosphate (RHEA:33155)

Enzymes curated in Swiss-Prot (3 proteins, 3 organisms):
- Homo sapiens (Human): EPHX2, Bifunctional epoxide hydrolase 2 (P34913; physiological direction left-to-right; experimental; PMID:22217705, PMID:22387545)
- Mus musculus (Mouse): Ephx2, Bifunctional epoxide hydrolase 2 (P34914; physiological direction left-to-right; by similarity)
- Rattus norvegicus (Rat): Ephx2, Bifunctional epoxide hydrolase 2 (P80299; physiological direction left-to-right; by similarity)

Literature: PMID:22217705, PMID:22387545
